Binding, Transthyretin in serum leads to Displacement, Serum thyroxine (T4) from transthyretin
Key event relationship 2245, AOP-Wiki
Upstream event: Binding, Transthyretin in serum
Downstream event: Displacement, Serum thyroxine (T4) from transthyretin

Part of:
- Interference with thyroid serum binding protein transthyretin and subsequent adverse human neurodevelopmental toxicity (AOP 152)